HDDC3 (HD domain containing 3)
Signalling relations curated in SPIKE. Organism: Homo sapiens.

- Interacts with: NMI (Y2H) [PMID 16189514, 17145710]